MNXR110097: dolichyl beta-D-glucosyl phosphate:D-Glc-alpha-(1->3)-D-Man-alpha-(1->2)-D-Man-alpha-(1->2)-D-Man-alpha-(1->3)-[D-Man-alpha-(1->2)-D-Man-alpha-(1->3)-[D-Man-alpha-(1->2)-D-Man-alpha-(1->6)]-D-Man-alpha-(1->6)]-D-Man-beta-(1->4)-D-GlcNAc-beta-(1->4)-D-GlcNAc-diphosphodolichol alpha-1,3-glucosyltransferase

Reaction: dolichyl phosphate + G10599 = Dolichyl D-glucosyl phosphate + G10598
Not balanced or not checked.
EC numbers: 2.4.1.265 (dolichyl-P-Glc:Glc1Man9GlcNAc2-PP-dolichol alpha-1,3-glucosyltransferase)

The same reaction in each source database:
- KEGG R06263 (dolichyl beta-D-glucosyl phosphate:D-Glc-alpha-(1->3)-D-Man-alpha-(1->2)-D-Man-alpha-(1->2)-D-Man-alpha-(1->3)-[D-Man-alpha-(1->2)-D-Man-alpha-(1->3)-[D-Man-alpha-(1->2)-D-Man-alpha-(1->6)]-D-Man-alpha-(1->6)]-D-Man-beta-(1->4)-D-GlcNAc-beta-(1->4)-D-GlcNAc-diphosphodolichol alpha-1,3-glucosyltransferase): Dolichyl D-glucosyl phosphate + G10598 <=> Dolichyl phosphate + G10599
